Pathway figure: Research progress on the mechanism of curcumin anti-oxidative stress based on signaling pathway
Paper: Research progress on the mechanism of curcumin anti-oxidative stress based on signaling pathway. Jie Cui, et al. Front Pharmacol. 2025;16(NA). PMC12009910, F5
Possible Homo sapiens genes, matched automatically to the figure's text: GRB2, MTG1, XYLT2, SOS1, SOS2, KRAS, HRAS, NRAS, ZHX2, ARAF, BRAF, RAF1, DBF4, MAP3K3, MAP2K7, MAP2K1, MAP2K2, MAP2K3, MAP2K6, MAP2K4, MAP2K5, MAPK3, MAPK1, CRK, MAPK14, AIMP2, GRAP2, AHSA1, POLDIP2, MAPK11, MAPK12, MAPK13, MAPK8, MAPK9, MAPK10, MAPK7

Caption: MAPK signaling pathway: ERK pathway dysfunction is very common in cancer, p38 kinase and JNK pathway are often activated by environmental stress and inflammatory factors, and ERK5 pathway plays an important role in regulating cell proliferation and differentiation
